demethylmenaquinol-12 (cpd23253) in ModelSEED biochemistry

formula C70H104O2, charge 0, mass 976.0; SMILES CC(C)=CCC/C(C)=C/CC/C(C)=C/CC/C(C)=C/CC/C(C)=C/CC/C(C)=C/CC/C(C)=C/CC/C(C)=C/CC/C(C)=C/CC/C(C)=C/CC/C(C)=C/CC/C(C)=C/Cc1cc(O)c2ccccc2c1O; InChIKey NKCMHMXWLADGOV-RVHIBIGXSA-N

Synonyms: 2-[(2E,6E,10E,14E,18E,22E,26E,30E,34E,38E,42E)-3,7,11,15,19,23,27,31,35,39,43,47-dodecamethyloctatetraconta-2,6,10,14,18,22,26,30,34,38,42,46-dodecaen-1-yl]naphthalene-1,4-diol; 2-demethylmenaquinol-12; DMKH2-12

MetaCyc CPD-12121; ChEBI 84551

Formed in:
- H+ + 1-4-Dihydroxy-2-naphthoate + all-trans-dodecaprenyl diphosphate => CO2 + PPi + demethylmenaquinol-12 (rxn21348, EC 2.5.1.74)
- NADPH + H+ + DMK-12 <=> NADP + demethylmenaquinol-12 (rxn36806, EC 1.6.5.2)
- NADH + H+ + DMK-12 <=> NAD + demethylmenaquinol-12 (rxn36807, EC 1.6.5.2)
Consumed in:
- Acceptor + demethylmenaquinol-12 <=> DMK-12 + Donor-H2 (rxn21455)
- S-Adenosyl-L-methionine + demethylmenaquinol-12 <=> S-Adenosyl-homocysteine + H+ + MKH2-12 (rxn25520, EC 2.1.1.163)